PKP3 (plakophilin 3)
Homo sapiens, CollecTRI2

Regulator class: other regulator or complex
Content: signed links from curated resources and from text mining of abstracts (ExTRI2); counts in brackets are statements of an increase or a decrease

Activated targets (2):
- DSP (desmoplakin): GOA; PMID 25225333
- PKP2 (plakophilin 2): GOA; PMID 25225333
